Organism: Pseudomonas aeruginosa PAO1
Location: Cytoplasmic
General function: regulation of transcription, DNA-templated
Specific function: DNA binding, sequence-specific DNA binding, sequence-specific DNA binding transcription factor activity

Gene Ontology:
Function: DNA binding; sequence-specific DNA binding; sequence-specific DNA binding transcription factor activity
Process: regulation of transcription, DNA-templated

Protein: probable transcriptional regulator (PA5032)